Text mining of the figure suggests these Homo sapiens genes: IRF6, TLR4, MAPK14, MAPK3, MAPK8, MAPK11, MAPK13, MAPK12, MAPK1, MAPK9, MAPK10, MAK, OXT

Caption: Lipopolysaccharide (LPS) induces an upregulation of oxytocin receptor (OTR) in both microglia (left) and macrophages (right). In microglia, oxytocin (OXT) dampens inflammatory factor transcription by preventing the phosphorylation of p38 and ERK in the MAPK pathway. In macrophages, OXT dampens inflammatory factor transcription by preventing phosphorylation of the p65 subunit of NF-κB. LPS downregulates vasopressin receptor 2 (VR2) expression in macrophages, while the effect on vasopressin receptors (AVPR; subtype not yet specified) in microglia is not yet known
Paper: Mitochondria, Oxytocin, and Vasopressin: Unfolding the inflammatory protein response. Evan A Bordt, et al. Neurotox Res. ;36(2):239-256. PMC7416501, Figure 2
Pathway figure: Disparate effects of oxytocin on microglial and macrophage lipopolysaccharide responses
